A KEGG ortholog group

[Functional classification]
KEGG Orthology (KO) > Not Included in Pathway or Brite > Unclassified: metabolism > Enzymes with EC numbers
Enzymes > 2. Transferases > 2.3  Acyltransferases > 2.3.1  Transferring groups other than aminoacyl groups > 2.3.1.263  2-amino-4-oxopentanoate thiolase

The ortholog described above: 2-amino-4-ketopentanoate thiolase alpha subunit
KEGG ortholog K21399
Symbol: ortA
EC: 2.3.1.263

[References]
Jeng IM et al. Ornithine degradation in Clostridium sticklandii; pyridoxal phosphate and coenzyme A dependent thiolytic cleavage of 2-amino-4-ketopentanoate to alanine and acetyl coenzyme A. Biochemistry 13:2898-903 (1974) PMID:4407783
Fonknechten N et al. A conserved gene cluster rules anaerobic oxidative degradation of L-ornithine. J Bacteriol 191:3162-7 (2009) PMID:19251850
